Xentuzumab Drug Metabolism (SMP0129608)

Organism: Homo sapiens
Category: Metabolite Pathway / Metabolic

Compounds and other labels in the diagram:
Amino acids; Protein